Text mining of the figure suggests these Homo sapiens genes: TNF, MUC2, AHR

Caption: HnAg was collected after grinding the H. nana with a handheld homogenizer and injecting them intraperitoneally into mice with UC. HnAg can activate the AhR/IL-22 signaling pathway, which leads to increased differentiation of ISCs and tight junctions in the intestinal tract, and thus alleviates the intestinal damage caused by DSS
Paper: Hymenolepis nana antigens alleviate ulcerative colitis by promoting intestinal stem cell proliferation and differentiation via AhR/IL-22 signaling pathway. Xuanyin Cui, et al. PLoS Negl Trop Dis. 2024 Dec;18(12). PMC11670978, F9
Pathway figure: Pathway of action of HnAg in treating UC mice
